Organisms with evidence: Cichorium intybus
Source: PlantCyc 17.0

Reaction steps:
1. (+)-germacrene A + dioxygen + a reduced [NADPH-hemoprotein reductase] => germacra-1(10),4,11(13)-trien-12-ol + H2O + an oxidized [NADPH-hemoprotein reductase]
   enzyme: germacrene A oxidase [Barnadesia spinosa], encoded by GAO1; evidence: PMID 20351109. Note: A cDNA clone was isolated from Barnadesia spinosa plant. The cDNA was recombinantly expressed in yeast. The expressed protein shares identity with GAO1 of Asteraceae. The gene encodes a polypeptide of 488 amino acids. The enzyme synthesizes germcrene A acid de novo. This enzyme catalyzes all three steps to the formation germacrene A acid.
   enzyme: germacrene A hydroxylase [Cichorium intybus], gene not recorded; evidence: PMID 11299372. Note: A pure enzyme was isolated from cell-free extract of Cichorium intybus by GC-MS. The enzyme has been shown to catalyze the conversion of germacrene A into a slightly unstable germacra-1(10),4,11(13)-trien-12-ol.
   enzyme: germacrene A oxidase [Cichorium intybus], encoded by GAO1; evidence: PMID 20351109. Note: A cDNA clone was isolated from Cichorium intybus plant. The cDNA was recombinantly expressed in yeast. The expressed protein shares identity with GAO1 of Asteraceae. The gene encodes a polypeptide of 488 amino acids. The enzyme synthesizes germcrene A acid de novo. This enzyme catalyzes all three steps up to the formation of germacrene A acid.
   enzyme: germacrene A oxidase [Lactuca sativa], encoded by GAO1; evidence: PMID 20351109. Note: A cDNA clone was isolated from Lactuca sativa and recombinantly expressed in yeast. The expressed protein was a germacrene A oxidase and can synthesize germacrene A acid de novo. This shares 87% sequence identity with amphordiene oxidase from artemesia annua. The gene encodes a polypeptide of 488 amino acids. This ennzyme catalyzes the 3 steps to germacrene A oxidase.
2. germacra-1(10),4,11(13)-trien-12-ol + a reduced [NADPH-hemoprotein reductase] + dioxygen => germacra-1(10),4,11(13)-trien-12-al + an oxidized [NADPH-hemoprotein reductase] + H2O
   enzyme: sesquiterpene dehydrogenase [Cichorium intybus], gene not recorded; evidence: PMID 11299372. Note: An enzyme was purified from cell-free extracts of Cichorium intybus by GC-MS. The enzyme was shown to catalyze the conversion of germacra-1(10),4,11(13)-trien-12-ol to germacra-1(10),4,11(13)-trien-12-al and then to germacra-1(10),4,11(13)-trien-12-oate. The enzyme is a water-soluble pyrimidine nucleotide dependent dehydrogenase. The involvement of more than one dehydrogenase is postulated in the above conversions.
   enzyme: germacrene A oxidase [Barnadesia spinosa], encoded by GAO1; evidence: PMID 20351109. Note: A cDNA clone was isolated from Barnadesia spinosa plant. The cDNA was recombinantly expressed in yeast. The expressed protein shares identity with GAO1 of Asteraceae. The gene encodes a polypeptide of 488 amino acids. The enzyme synthesizes germcrene A acid de novo. This enzyme catalyzes all three steps to the formation germacrene A acid.
   enzyme: germacrene A oxidase [Cichorium intybus], encoded by GAO1; evidence: PMID 20351109. Note: A cDNA clone was isolated from Cichorium intybus plant. The cDNA was recombinantly expressed in yeast. The expressed protein shares identity with GAO1 of Asteraceae. The gene encodes a polypeptide of 488 amino acids. The enzyme synthesizes germcrene A acid de novo. This enzyme catalyzes all three steps up to the formation of germacrene A acid.
   enzyme: germacrene A oxidase [Lactuca sativa], encoded by GAO1; evidence: PMID 20351109. Note: A cDNA clone was isolated from Lactuca sativa and recombinantly expressed in yeast. The expressed protein was a germacrene A oxidase and can synthesize germacrene A acid de novo. This shares 87% sequence identity with amphordiene oxidase from artemesia annua. The gene encodes a polypeptide of 488 amino acids. This ennzyme catalyzes the 3 steps to germacrene A oxidase.
3. germacra-1(10),4,11(13)-trien-12-al + dioxygen + a reduced [NADPH-hemoprotein reductase] => germacra-1(10),4,11(13)-trien-12-oate + an oxidized [NADPH-hemoprotein reductase] + H2O + H+
   enzyme: sesquiterpene dehydrogenase [Cichorium intybus], gene not recorded; evidence: PMID 11299372. Note: An enzyme was purified from cell-free extracts of Cichorium intybus by GC-MS. The enzyme was shown to catalyze the conversion of germacra-1(10),4,11(13)-trien-12-ol to germacra-1(10),4,11(13)-trien-12-al and then to germacra-1(10),4,11(13)-trien-12-oate. The enzyme is a water-soluble pyrimidine nucleotide dependent dehydrogenase. The involvement of more than one dehydrogenase is postulated in the above conversions.
   enzyme: germacrene A oxidase [Barnadesia spinosa], encoded by GAO1; evidence: PMID 20351109. Note: A cDNA clone was isolated from Barnadesia spinosa plant. The cDNA was recombinantly expressed in yeast. The expressed protein shares identity with GAO1 of Asteraceae. The gene encodes a polypeptide of 488 amino acids. The enzyme synthesizes germcrene A acid de novo. This enzyme catalyzes all three steps to the formation germacrene A acid.
   enzyme: germacrene A oxidase [Cichorium intybus], encoded by GAO1; evidence: PMID 20351109. Note: A cDNA clone was isolated from Cichorium intybus plant. The cDNA was recombinantly expressed in yeast. The expressed protein shares identity with GAO1 of Asteraceae. The gene encodes a polypeptide of 488 amino acids. The enzyme synthesizes germcrene A acid de novo. This enzyme catalyzes all three steps up to the formation of germacrene A acid.
   enzyme: germacrene A oxidase [Lactuca sativa], encoded by GAO1; evidence: PMID 20351109. Note: A cDNA clone was isolated from Lactuca sativa and recombinantly expressed in yeast. The expressed protein was a germacrene A oxidase and can synthesize germacrene A acid de novo. This shares 87% sequence identity with amphordiene oxidase from artemesia annua. The gene encodes a polypeptide of 488 amino acids. This ennzyme catalyzes the 3 steps to germacrene A oxidase.
4. germacra-1(10),4,11(13)-trien-12-oate + dioxygen + a reduced [NADPH-hemoprotein reductase] + H+ => (+)-costunolide (12,6α) + H2O + an oxidized [NADPH-hemoprotein reductase] (EC 1.14.14.150)
   enzyme: costunolide synthase [Cichorium intybus], gene not recorded; evidence: PMID 12011356. Note: An enzyme was purified from cell-free extract of Cichorium intybus by GC-MS. The enzyme was shown to catalyze the conversion of germacra-1(10),4,11(13)-trien-12-oate to (+)-costunolide (12,6α) by lactonization. The costunolide synthase is dependent on oxygen and NADPH, indicating the involvement of cytochrome P450, confirmed by blue light-reversible inhibition of the enzyme activity by carbon monoxide.

Genes (1): GAO1

Pathway name: costunolide biosynthesis I

Identifier: PWY-5745
Pathway class: Sesquiterpenoid Biosynthesis
Linked pathways: germacrene A -> germacrene biosynthesis
Expected taxonomic range: Asteraceae
References: PMID 12011356, 11299372

Summary:
Chicory roots contain a number of bitter-tasting compounds called sesquiterpene lactones which are postulated to originate from a common germacranolide, costunolide. Sesquiterpenoid lactones are a major class of plant secondary metabolites mainly found in asteraceae. The sesquiterpene lactones in chicory act as antifeedant towards insects, suspected to act as antifungal and antibacterial agents too. Several thousands sesquiterpenoid lactones are known, all them contain either guaiane, eudesmane, or germacrane framework. Costunolide is structurally the simplest of the germacranolides and is generally accepted as the parent compound of guaianolides, eudesmanolides, or germacrnolides [PMID 12011356]. Most of the enzymatic steps of costunolide biosynthesis have been proven, though, cloning of the respective genes is underway [PMID 12011356], [PMID 11299372]. In Chicory the most abundant lactone is a guaianolide called lactucin. The biosynthesis of lactucin is suggested to occur via the costunolide pathway.
